ACTB
Organism: Homo sapiens

Complexes listed under this subunit:
- ATE1, ACTB [PDB; PDB:8uau]
- ACTB x6, FSCN1 [PDB; PDB:9gxi]
- PFN1, ACTB, NAA80 [PDB; PDB:6nbw]
- SPTBN2 x6, ACTB x6 [PDB; PDB:6anu]
- ACTB x10, ACTN3 x10 [PDB; PDB:3lue]
- ACTL6A, ACTB, EP400, EPC1, DMAP1 [PDB; PDB:9c6n]
- ProTalpha C2 complex: PTMA, MARCKSL1, ACTB, SET [CORUM; PMID 29106904]
- Emerin-actin-NMI complex: EMD, ACTB, NMI [CORUM, Compleat; PMID 17620012]
- ACTB x8 [PDB; PDB:9fjm, PDB:8dnh, PDB:7ztc, PDB:8oi8, PDB:7ztd, PDB:8oid]
- Cofilin-actin-CAP1 complex: CFL1, ACTB, CAP1 [CORUM, Compleat; PMID 11950878]
- Alpha-dystrobrevin-ZO-1-actin complex: ACTB, TJP1, DTNA [CORUM; PMID 15834686]
- Pre-initiation complex (PIC): TBP, POLR2A, ACTB [CORUM, Compleat; PMID 15502823]
- c-Myc: ACTL6A, MYC, ACTB, RUVBL2, RUVBL1, TRRAP [Compleat; PMID 10882073, 11839798]
- DCTN6, CAPZB, CAPZA1, ACTB, ACTR1A x8, DCTN2 x4, DCTN5, ACTR10, DCTN4 [PDB; PDB:9b85]
- ACTL6A x2, ACTB, VPS72, EP400, EPC1, DMAP1, RUVBL2 x3, RUVBL1 x3, TRRAP [PDB; PDB:8xvg]
- CTGF/Hcs24-actin(beta/gamma) complex: CCN2, ACTB, ACTG1 [CORUM, Compleat; PMID 12470643]
- Alpha-dystrobrevin-ZO-1-actin complex: ACTB, ACTG1, TJP1, DTNA [Compleat; PMID 15834686]
- emerin: MYH9, EMD, ACTB, MYO1E, NMI, SPTAN1, CNN3, LMO7, SIKE1 [Compleat; PMID 17620012]
- ACTL6A x2, H2AZ1, H2BC3, ACTB, VPS72, EP400, EPC1, DMAP1, RUVBL2 x3, RUVBL1 x3 [PDB; PDB:9c62]
- MLL5-L complex: OGT, PPP1CC, HCFC1, ACTB, PPP1CA, PPP1CB, STK38, KMT2E [Compleat; PMID 19377461]
- Emerin architectural complex: LMNA, LMNB1, EMD, ACTB, NMI, SPTAN1 [CORUM, Compleat; PMID 17620012]
- Emerin-actin-NMI-(alphaII)spectrin complex: EMD, ACTB, NMI, SPTAN1 [CORUM, Compleat; PMID 17620012]
- p400-associated complex: ACTL6A, ACTB, EP400, RUVBL2, RUVBL1, TRRAP [CORUM, Compleat; PMID 11509179]
- Emerin complex 1: MYH9, EMD, ACTB, MYO1E, SPTAN1, CNN3, LMO7, SIKE1 [CORUM, Compleat; PMID 17620012]
- TCP1 x2, CCT6A x2, CCT5 x2, CCT3 x2, CCT8 x2, CCT4 x2, ACTB, CCT2 x2, CCT7 x2, PDCL3 [PDB; PDB:8ib8]
- p400-associated complex: ACTL6B, ACTL6A, ACTB, EP400, RUVBL2, RUVBL1, TRRAP [Compleat; PMID 11509179]
- ACTB x4, SETD3 x4 [PDB; PDB:7w29, PDB:7w28, PDB:6icv, PDB:6mbk, PDB:6ox0, PDB:6ox5, PDB:6mbj, PDB:6mbl]
- DCTN6, DCTN3 x2, CAPZB, CAPZA1, ACTB, ACTR1A x8, DCTN2 x4, DCTN1 x2, DCTN5, ACTR10, DCTN4 [PDB; PDB:9b7j]
- TUBG1 x14, ACTB, MZT1 x7, NEDD1 x4, TUBGCP3 x10, TUBGCP6, TUBGCP5, TUBGCP2 x5, TUBGCP4 x2 [PDB; PDB:9qvn]
- NUMAC: ARID1A, SMARCA4, ACTB, SMARCB1, CARM1, SMARCC2, SMARCC1, SMARCE1, SMARCD1 [Compleat; PMID 14729568]
- ACTB-ANP32A-C1QBP-PSMA1-PTMA-PSMA1 complex: PTMA, PSMA1, ANP32A, ACTB, SLC25A3, C1QBP [CORUM; PMID 29106904]
- BAF complex: ARID1A, ACTL6A, SMARCA4, ACTB, SMARCB1, SMARCC2, SMARCC1, SMARCE1, SMARCD1 [CORUM; PMID 9845365]
- HT_DM_Cluster141: POTEF, POTEI, POTEJ, CHN1, CHN2, ACTB, ACTG1, ACTBL2, MICU3, MICU2 [Compleat; PMID 22036573]
- TUBG1 x14, ACTB, MZT1 x2, MZT2A, TUBGCP3 x6, TUBGCP6 x2, TUBGCP5, CDK5RAP2 x10, TUBGCP2 x6, TUBGCP4 x2 [PDB; PDB:8rx1]
- ACTL6A, ACTB x2, VPS72, EP400, EPC1, DMAP1, RUVBL2 x3, RUVBL1 x3 [PDB; PDB:9cac, PDB:8qr1, PDB:8xvt, PDB:9cae, PDB:9c57]
- EBAFb: ACTL6A, SMARCA4, ACTB, MLLT1, SMARCB1, ARID1B, SMARCC2, SMARCC1, SMARCD2, SMARCE1, SMARCD1 [Compleat; PMID 12665591]
- A0A0A0MRG9 x2, TUBG1 x14, ACTB, MZT1 x7, MZT2B, NEDD1 x4, TUBGCP3 x10, TUBGCP6, TUBGCP5, TUBGCP2 x5, TUBGCP4 x2 [PDB; PDB:9qvm]
- INO80: ACTL6A, TFPT, YY1, ACTB, INO80D, NFRKB, INO80C, INO80E, MCRS1, INO80B, ACTR8, ACTR5, INO80, RUVBL2, RUVBL1, UCHL5 [SPIKE]
- DMAP1: YEATS4, ACTL6A, ACTB, VPS72, SRCAP, EP400, BRD8, EPC1, MEAF6, DMAP1, ING3, RUVBL2, RUVBL1, TRRAP [Compleat; PMID 14966270]
- ING3-TAP: YEATS4, ACTL6A, ACTB, EPC2, KAT5, EP400, BRD8, EPC1, MEAF6, DMAP1, ING3, RUVBL2, RUVBL1, TRRAP [Compleat; PMID 16387653]
- TUBG1 x14, ACTB, TUBA1B x13, MZT1 x2, TUBB3 x13, TUBGCP3 x6, TUBGCP6 x3, TUBGCP5, TUBGCP2 x5, TUBGCP4 x2 [PDB; PDB:8vrk, PDB:8vrj]
- NuA4: YEATS4, ACTL6A, ACTB, EPC2, KAT5, EP400, BRD8, EPC1, MEAF6, DMAP1, ING3, MORF4L1, RUVBL2, RUVBL1, TRRAP [Compleat; PMID 14966270]
- PBAF.2: ACTL6A, TUBB, SMARCA4, ACTB, ACTG1, SMARCB1, ARID2, PBRM1, SMARCC2, SMARCC1, SMARCD2, SMARCE1, SMARCD1 [Compleat; PMID 11780067]
- DPF3: ARID1A, ACTL6A, SMARCA2, SMARCA4, ACTB, SMARCB1, SMARCD3, ARID1B, SMARCC2, DPF3, SMARCC1, SMARCD2, SMARCE1, SMARCD1 [Compleat; PMID 18765789]
- TUBG1 x14, ACTB, MZT1 x2, TUBGCP3 x6, TUBGCP6 x2, TUBGCP5, TUBGCP2 x5, TUBGCP4 x2 [PDB; PDB:7qj6, PDB:7as4, PDB:8vrd, PDB:9i8g, PDB:9i8h, PDB:7qj9]
- BAF complex: ARID1A, ACTL6B, ACTL6A, SMARCA2, SMARCA4, ACTB, ACTG1, SMARCB1, ARID1B, SMARCC2, SMARCC1, SMARCE1, SMARCD1 [CORUM, Compleat; PMID 11078522]
- PBAF complex (Polybromo- and BAF containing complex): ACTL6A, SMARCA4, ACTB, SMARCB1, ARID2, PBRM1, SMARCC2, SMARCC1, SMARCE1, SMARCD1 [CORUM; PMID 11078522]
- Emerin complex 25: BANF1, ZRANB2, LSM8, SSB, LMNB1, YWHAB, EMD, ACTB, HNRNPK, YWHAE, SNRPD1, G3BP1, CDC37, SAP130, BCCIP, LSM2 [CORUM, Compleat; PMID 17620012]
- TLE1 corepressor complex (MASH1 promoter-corepressor complex): NPM1, PARP1, NUCLEOLIN, HSPA4, MYH10, ACTB, TOP2B, TLE1, NONO, RAD50 [CORUM, Compleat; PMID 15607978]
- PBAF: ACTL6A, TUBB, SMARCA4, ACTB, SMARCB1, ARID2, SMARCD3, PBRM1, SMARCC2, SMARCC1, SMARCE1, SMARCD1 [Compleat; PMID 11078522, 14701856, 8804307, 15985610, 11780067]
- TRRAP/TIP60: YEATS4, ACTL6A, ACTB, MORF4L2, VPS72, KAT5, EP400, BRD8, EPC1, MEAF6, DMAP1, MRGBP, ING3, MORF4L1, RUVBL2, RUVBL1, TRRAP [Compleat; PMID 15647280, 12963728]
- NUMAC complex (nucleosomal methylation activator complex): ARID1A, SMARCA4, ACTB, SMARCB1, CARM1, SMARCC2, SMARCC1, SMARCE1, SMARCD1, SCYL1 [CORUM, Compleat; PMID 14729568]
- PBAF complex (Polybromo- and BAF containing complex): ACTL6B, ACTL6A, SMARCA4, ACTB, ACTG1, SMARCB1, ARID2, PBRM1, SMARCC2, SMARCC1, SMARCE1, SMARCD1 [Compleat; PMID 11078522]
- Fl-BAF57: ARID1A, PRMT5, ACTL6A, SMARCA2, SMARCA4, ACTB, SMARCB1, PBRM1, ARID1B, SMARCC2, BCL7C, DPF2, SMARCC1, SMARCD2, SMARCE1, SMARCD1, WDR77, BRD7 [Compleat; PMID 21447565]
- BAF: ARID1A, ACTL6A, SMARCA2, SMARCA4, ACTB, SMARCB1, SMARCC2, SMARCC1, SMARCE1, SMARCD1 [Compleat; PMID 8223438, 11078522, 9845365, 8047169, 11053448, 11073988, 8895581, 9435219]
- Fl-BAF45: ARID1A, PRMT5, ACTL6A, SMARCA2, SMARCA4, ACTB, SMARCB1, ARID2, PBRM1, ARID1B, SMARCC2, DPF2, SMARCC1, SMARCD2, SMARCE1, SMARCD1, WDR77, BCL7B, BRD7 [Compleat; PMID 21447565]
- Ino80p complex: POTEF, ACTL6B, YEATS4, ACTL6A, POTEI, POTEJ, ACTB, ACTA2, ACTG1, ACTG2, ACTC1, ACTA1, TFAM, ACTBL2, POTEE, BBX, ACTR8, ACTR5, INO80, RUVBL2, RUVBL1 [Compleat; PMID 10952318]
- GBAF: ACTL6A, SMARCA2, ACTB, SS18, BCL7A, BCL7C, SMARCC1, SMARCD1, BCL7B, BRD9, BICRA [ComplexPortal, SIGNOR; PMID 11790558, 9843504, 28408647, 30510198, 29374058, 12620226, 30397315, 14755292, 23644491]
- Emerin complex 52: DDX39A, LSM8, THRA, CKB, HNRNPL, LMNB1, YWHAQ, IQGAP1, EMD, HDGF, ACTB, HNRNPK, YWHAE, SNRPD1, HNRNPU, H1-1, C1QBP, RBL2, ILF3, NMI, PDCD4, API5, LEMD3 [CORUM, Compleat; PMID 17620012]
- INO80.com: POTEF, ACTL6B, YEATS4, ACTL6A, POTEI, POTEJ, ACTB, ACTA2, ACTG1, ACTG2, ACTC1, ACTA1, TFAM, ACTBL2, INO80C, POTEE, BBX, ACTR8, ACTR5, INO80, RUVBL2, RUVBL1 [Compleat; PMID 12887900, 14645854, 10952318]
- Swr1p complex: POTEF, ZNHIT1, ACTL6B, YEATS4, ACTL6A, POTEI, POTEJ, ACTB, ACTA2, ACTG1, ACTG2, ACTC1, ACTA1, VPS72, ACTBL2, POTEE, SRCAP, EP400, ACTR6, DMAP1, CFDP1, YEATS2, RUVBL2, RUVBL1 [Compleat; PMID 14690608]
- Brain-specific SWI/SNF SMARCA2 variant: ARID1A, ACTL6B, SMARCA2, ACTB, SMARCB1, SMARCC2, SMARCD2, SMARCE1 [ComplexPortal, SIGNOR; PMID 18809673, 11790558, 9843504, 28408647, 9845365, 12620226, 14755292, 10884406, 11073988, 23644491]
- Brain-specific SWI/SNF SMARCA4 variant: ARID1A, ACTL6B, SMARCA4, ACTB, SMARCB1, SMARCC2, SMARCD2, SMARCE1 [ComplexPortal, SIGNOR; PMID 18809673, 11790558, 9843504, 28408647, 9845365, 12620226, 14755292, 10884406, 11073988, 23644491]
- BAF complex: ARID1A, ACTL6A, SMARCA4, ACTB, SMARCB1, SMARCD3, SMARCC2, SMARCC1, SMARCD2, SMARCE1, SMARCD1 [Compleat, ComplexPortal; PMID 18809673, 11790558, 9843504, 28408647, 9845365, 12620226, 14755292, 10884406, 11073988, 23644491; PDB:5gjk]
- NuA4 complex: YEATS4, ACTL6A, ACTB, MBTD1, MORF4L2, VPS72, EPC2, KAT5, EP400, BRD8, EPC1, MEAF6, DMAP1, MRGBP, ING3, MORF4L1, RUVBL2, RUVBL1, TRRAP [ComplexPortal, SIGNOR; PMID 15647280, 12963728, 14966270, 14755292, 27153538; PDB:2xsz, PDB:2n1d]
- SWI/SNF ACTL6B varian: ACTL6B, SMARCA4, ACTB, SMARCB1, ARID2, PBRM1, SMARCC2, PHF10, SMARCC1, SMARCD2, SMARCE1, SMARCD1, BRD7 [ComplexPortal, SIGNOR; PMID 18809673, 11790558, 9843504, 28408647, 9845365, 12620226, 14755292, 10884406, 11073988, 23644491; PDB:5gjk]
- Neural progenitor-specific SWI/SNF: ARID1A, ACTL6A, SMARCA2, ACTB, SMARCB1, SMARCD3, SMARCC2, PHF10, SMARCC1, SMARCE1, SMARCD1 [ComplexPortal, SIGNOR; PMID 18809673, 11790558, 9843504, 28408647, 9845365, 12620226, 14755292, 10884406, 11073988, 23644491; PDB:5gjk]
- NuA4 histone acetyltransferase complex: POTEF, ACTL6B, KAT7, YEATS4, ACTL6A, POTEI, POTEJ, ACTB, ACTA2, ACTG1, ACTG2, ACTC1, ACTA1, MORF4L2, EPC2, ACTBL2, POTEE, MSL3, ING5, KAT5, EPC1, KAT8, MEAF6, DMAP1, MRGBP, MORF4L1, YEATS2, ING4, TRRAP [Compleat; PMID 15353583]
- SWI/SNF ACTL6A-ARID1A-SMARCA2 variant: ARID1A, ACTL6A, SMARCA2, ACTB, SMARCB1, SMARCD3, SMARCC2, SMARCC1, SMARCD2, SMARCE1, SMARCD1 [ComplexPortal, SIGNOR; PMID 18809673, 11790558, 9843504, 28408647, 9845365, 12620226, 14755292, 10884406, 11073988, 23644491; PDB:5gjk]
- Embryonic stem cell-specific SWI/SNF: ARID1A, ACTL6A, SMARCA4, ACTB, SMARCB1, BCL7A, PHF10, BCL7C, DPF2, SMARCC1, SMARCE1, SMARCD1, BCL7B [ComplexPortal, SIGNOR; PMID 18809673, 11790558, 9843504, 28408647, 9845365, 12620226, 14755292, 10884406, 11073988, 23644491; PDB:5gjk]
- GBAF (SWI/SNF) ATP-dependent chromatin remodeling complex, ACTL6B-BICRA-SMARCA4 variant: ACTL6B, SMARCA4, ACTB, SS18, BCL7A, BCL7C, SMARCC1, SMARCD1, BCL7B, BRD9, BICRA [ComplexPortal; PMID 11790558, 9843504, 28408647, 30510198, 29374058, 12620226, 30397315, 14755292, 23644491]
- GBAF (SWI/SNF) ATP-dependent chromatin remodeling complex, ACTL6B-BICRA-SMARCA2 variant: ACTL6B, SMARCA2, ACTB, SS18, BCL7A, BCL7C, SMARCC1, SMARCD1, BCL7B, BRD9, BICRA [ComplexPortal; PMID 11790558, 9843504, 28408647, 30510198, 29374058, 12620226, 30397315, 14755292, 23644491]
- GBAF (SWI/SNF) ATP-dependent chromatin remodeling complex, ACTL6A-BICRA-SMARCA4 variant: ACTL6A, SMARCA4, ACTB, SS18, BCL7A, BCL7C, SMARCC1, SMARCD1, BCL7B, BRD9, BICRA [ComplexPortal; PMID 11790558, 9843504, 28408647, 30510198, 29374058, 12620226, 30397315, 14755292, 23644491]
- Muscle cell-specific SWI/SNF ARID1A variant: ARID1A, ACTL6A, SMARCA2, ACTB, SMARCB1, SMARCD3, SMARCC2, DPF3, SMARCC1, SMARCD2, SMARCE1, SMARCD1 [ComplexPortal, SIGNOR; PMID 18809673, 11790558, 9843504, 28408647, 9845365, 12620226, 14755292, 10884406, 11073988, 23644491; PDB:5gjk]
- GBAF (SWI/SNF) ATP-dependent chromatin remodeling complex, ACTL6B-BICRAL-SMARCA4 variant: ACTL6B, SMARCA4, ACTB, SS18, BCL7A, BICRAL, BCL7C, SMARCC1, SMARCD1, BCL7B, BRD9 [ComplexPortal; PMID 11790558, 9843504, 28408647, 30510198, 29374058, 12620226, 30397315, 14755292, 23644491]
- GBAF (SWI/SNF) ATP-dependent chromatin remodeling complex, ACTL6A-BICRAL-SMARCA4 variant: ACTL6A, SMARCA4, ACTB, SS18, BCL7A, BICRAL, BCL7C, SMARCC1, SMARCD1, BCL7B, BRD9 [ComplexPortal; PMID 11790558, 9843504, 28408647, 30510198, 29374058, 12620226, 30397315, 14755292, 23644491]
- GBAF (SWI/SNF) ATP-dependent chromatin remodeling complex, ACTL6B-BICRAL-SMARCA2 variant: ACTL6B, SMARCA2, ACTB, SS18, BCL7A, BICRAL, BCL7C, SMARCC1, SMARCD1, BCL7B, BRD9 [ComplexPortal; PMID 11790558, 9843504, 28408647, 30510198, 29374058, 12620226, 30397315, 14755292, 23644491]
- GBAF (SWI/SNF) ATP-dependent chromatin remodeling complex, ACTL6A-BICRAL-SMARCA2 variant: ACTL6A, SMARCA2, ACTB, SS18, BCL7A, BICRAL, BCL7C, SMARCC1, SMARCD1, BCL7B, BRD9 [ComplexPortal; PMID 11790558, 9843504, 28408647, 30510198, 29374058, 12620226, 30397315, 14755292, 23644491]
- Muscle cell-specific SWI/SNF SMARCA4 variant: ARID1A, ACTL6B, SMARCA4, ACTB, SMARCB1, SMARCD3, SMARCC2, DPF3, SMARCC1, SMARCD2, SMARCE1, SMARCD1 [ComplexPortal, SIGNOR; PMID 18809673, 11790558, 9843504, 28408647, 9845365, 12620226, 14755292, 10884406, 11073988, 23644491; PDB:5gjk]
- HT_DM_Cluster13: POTEF, MYO1C, MYO1F, ARPC1B, ARPC2, ARPC3, ARPC5, POTEI, POTEJ, GZMB, CAPZA2, CAPZB, CAPZA1, ARPC4, ACTB, ACTR3, ACTR2, ACTG1, MYO1E, ACTBL2, POTEE, ARPC1A, NTAN1, EFHD2, CAPZA3, ARPC5L, EFHD1, ACTR3C, MYO5C, KLK14, ACTR3B, OPN4, MYO5B, MYO5A [Compleat; PMID 22036573]
- Brain-specific SWI/SNF ATP-dependent chromatin remodeling complex, ARID1B-SMARCA2 variant: ACTL6B, SMARCA2, ACTB, SMARCB1, ARID1B, SMARCC2, SMARCD2, SMARCE1 [ComplexPortal; PMID 18809673, 11790558, 9843504, 28408647, 9845365, 12620226, 28695822, 14755292, 10884406, 11073988, 23644491]
- Brain-specific SWI/SNF ATP-dependent chromatin remodeling complex, ARID1B-SMARCA4 variant: ACTL6B, SMARCA4, ACTB, SMARCB1, ARID1B, SMARCC2, SMARCD2, SMARCE1 [ComplexPortal; PMID 18809673, 11790558, 9843504, 28408647, 9845365, 12620226, 28695822, 14755292, 10884406, 11073988, 23644491]
- Muscle cell-specific SWI/SNF ARID1B variant: ACTL6A, SMARCA2, ACTB, SMARCB1, SMARCD3, ARID1B, SMARCC2, DPF3, SMARCC1, SMARCD2, SMARCE1, SMARCD1 [ComplexPortal, SIGNOR; PMID 18809673, 11790558, 9843504, 28408647, 9845365, 12620226, 28695822, 14755292, 10884406, 11073988, 23644491; PDB:5gjk]
- SWI/SNF ATP-dependent chromatin remodeling complex, ACTL6B-ARID1A-SMARCA4 variant: ARID1A, ACTL6B, SMARCA4, ACTB, SMARCB1, SMARCD3, SMARCC2, SMARCC1, SMARCD2, SMARCE1, SMARCD1 [ComplexPortal; PMID 18809673, 11790558, 9843504, 28408647, 9845365, 12620226, 14755292, 10884406, 11073988, 23644491; PDB:5gjk]
- SWI/SNF ATP-dependent chromatin remodeling complex, ACTL6B-ARID1A-SMARCA2 variant: ARID1A, ACTL6B, SMARCA2, ACTB, SMARCB1, SMARCD3, SMARCC2, SMARCC1, SMARCD2, SMARCE1, SMARCD1 [ComplexPortal; PMID 18809673, 11790558, 9843504, 28408647, 9845365, 12620226, 14755292, 10884406, 11073988, 23644491; PDB:5gjk]
- Gamma tubulin ring complex: TUBG1 x14, ACTB, MZT1 x2, MZT2B x2, MZT2A x3, TUBGCP3 x5, TUBGCP6, TUBGCP5, TUBGCP2 x5, TUBGCP4 x2 [ComplexPortal; PMID 32610146, 39321809, 38609662, 38609661, 38956170, 14755292, 31862189, 35078983; PDB:7QJ6, PDB:8VRK, PDB:7QJA, PDB:7QJ3, PDB:7QJC, PDB:7QJ8, PDB:8VRD, PDB:7QJ7]
- HT_SC_Cluster49: POTEF, SYNJ2, SYNJ1, NEBL, MYL1, MYL3, POTEI, POTEJ, CALM3 x3, MYL4, LCP1, PLS3, HCLS1, MYL6B, CALML3, CORO1A, INPP5B, CORO7, MYL6, ACTB, ACTA2, ACTG1, ACTG2, ACTC1, ACTA1, OCRL, CTTN, PLS1, LASP1, DBN1, ACTBL2, CORO6, POTEE, STPG4, CORO2A, CALML4, CORO1B, BIN3, DBNL, CORO1C, CORO2B [Compleat]
- SWI/SNF ATP-dependent chromatin remodeling complex, ACTL6B-ARID1B-SMARCA2 variant: ACTL6B, SMARCA2, ACTB, SMARCB1, SMARCD3, ARID1B, SMARCC2, SMARCC1, SMARCD2, SMARCE1, SMARCD1 [ComplexPortal; PMID 18809673, 11790558, 9843504, 28408647, 9845365, 12620226, 28695822, 14755292, 10884406, 11073988, 23644491; PDB:5gjk]
- SWI/SNF ATP-dependent chromatin remodeling complex, ACTL6A-ARID1B-SMARCA2 variant: ACTL6A, SMARCA2, ACTB, SMARCB1, SMARCD3, ARID1B, SMARCC2, SMARCC1, SMARCD2, SMARCE1, SMARCD1 [ComplexPortal; PMID 18809673, 11790558, 9843504, 28408647, 9845365, 12620226, 28695822, 14755292, 10884406, 11073988, 23644491; PDB:5gjk]
- SWI/SNF ATP-dependent chromatin remodeling complex, ACTL6B-ARID1B-SMARCA4 variant: ACTL6B, SMARCA4, ACTB, SMARCB1, SMARCD3, ARID1B, SMARCC2, SMARCC1, SMARCD2, SMARCE1, SMARCD1 [ComplexPortal; PMID 18809673, 11790558, 9843504, 28408647, 9845365, 12620226, 28695822, 14755292, 10884406, 11073988, 23644491; PDB:5gjk]
- SWI/SNF ATP-dependent chromatin remodeling complex, ACTL6A-ARID1B-SMARCA4 variant: ACTL6A, SMARCA4, ACTB, SMARCB1, SMARCD3, ARID1B, SMARCC2, SMARCC1, SMARCD2, SMARCE1, SMARCD1 [ComplexPortal; PMID 18809673, 11790558, 9843504, 28408647, 9845365, 12620226, 28695822, 14755292, 10884406, 11073988, 23644491; PDB:5gjk]
- Neuron-specific SWI/SNF ATP-dependent chromatin remodeling complex, ARID1A-SMARCA4 variant: ARID1A, ACTL6B, SMARCA4, ACTB, SMARCB1, SMARCD3, SMARCC2, DPF1, DPF3, SMARCC1, SMARCE1, SMARCD1 [ComplexPortal; PMID 18809673, 11790558, 9843504, 28408647, 9845365, 12620226, 14755292, 10884406, 11073988, 23644491; PDB:5gjk]
- Neuron-specific SWI/SNF ATP-dependent chromatin remodeling complex, ARID1A-SMARCA2 variant: ARID1A, ACTL6B, SMARCA2, ACTB, SMARCB1, SMARCD3, SMARCC2, DPF1, DPF3, SMARCC1, SMARCE1, SMARCD1 [ComplexPortal; PMID 18809673, 11790558, 9843504, 28408647, 9845365, 12620226, 14755292, 10884406, 11073988, 23644491; PDB:5gjk]
- Polybromo-associated SWI/SNF ATP-dependent chromatin remodeling complex, ACTL6A variant: ACTL6A, SMARCA4, ACTB, SMARCB1, ARID2, PBRM1, SMARCC2, PHF10, SMARCC1, SMARCD2, SMARCE1, SMARCD1, BRD7 [ComplexPortal; PMID 18809673, 11790558, 9843504, 28408647, 9845365, 12620226, 14755292, 10884406, 11073988, 23644491; PDB:5gjk]
- Neural progenitor-specific SWI/SNF ATP-dependent chromatin remodeling complex, ARID1A-SMARCA4 variant: ARID1A, ACTL6A, SMARCA4, ACTB, SMARCB1, SMARCD3, SMARCC2, PHF10, SMARCC1, SMARCE1, SMARCD1 [ComplexPortal; PMID 18809673, 11790558, 9843504, 28408647, 9845365, 12620226, 14755292, 10884406, 11073988, 23644491; PDB:5gjk]
- Neuron-specific SWI/SNF ATP-dependent chromatin remodeling complex, ARID1B-SMARCA4 variant: ACTL6B, SMARCA4, ACTB, SMARCB1, SMARCD3, ARID1B, SMARCC2, DPF1, DPF3, SMARCC1, SMARCE1, SMARCD1 [ComplexPortal; PMID 18809673, 11790558, 9843504, 28408647, 9845365, 12620226, 28695822, 14755292, 10884406, 11073988, 23644491; PDB:5gjk]
- Neuron-specific SWI/SNF ATP-dependent chromatin remodeling complex, ARID1B-SMARCA2 variant: ACTL6B, SMARCA2, ACTB, SMARCB1, SMARCD3, ARID1B, SMARCC2, DPF1, DPF3, SMARCC1, SMARCE1, SMARCD1 [ComplexPortal; PMID 18809673, 11790558, 9843504, 28408647, 9845365, 12620226, 28695822, 14755292, 10884406, 11073988, 23644491; PDB:5gjk]
- HT_SC_Cluster6: POTEF, ZNHIT1, ACTL6B, KAT7, YEATS4, ACTL6A, POTEI, POTEJ, ACTB, ACTA2, ACTG1, ACTG2, ACTC1, ACTA1, TFAM, MORF4L2, VPS72, EPC2, ACTBL2, POTEE, SRCAP, MSL3, BBX, ING5, KAT5, EP400, ACTR6, EPC1, KAT8, ACTR8, ACTR5, MEAF6, DMAP1, MRGBP, PIH1D1, MORF4L1, CFDP1, INO80, YEATS2, STUB1, ING4, RUVBL2, RUVBL1 [Compleat]
- Muscle cell-specific SWI/SNF ATP-dependent chromatin remodeling complex, ACTL6A-ARID1A-SMARCA4 variant: ARID1A, ACTL6A, SMARCA4, ACTB, SMARCB1, SMARCD3, SMARCC2, DPF3, SMARCC1, SMARCD2, SMARCE1, SMARCD1 [ComplexPortal; PMID 18809673, 11790558, 9843504, 28408647, 9845365, 12620226, 14755292, 10884406, 11073988, 23644491; PDB:5gjk]
- Muscle cell-specific SWI/SNF ATP-dependent chromatin remodeling complex, ACTL6B-ARID1A-SMARCA2 variant: ARID1A, ACTL6B, SMARCA2, ACTB, SMARCB1, SMARCD3, SMARCC2, DPF3, SMARCC1, SMARCD2, SMARCE1, SMARCD1 [ComplexPortal; PMID 18809673, 11790558, 9843504, 28408647, 9845365, 12620226, 14755292, 10884406, 11073988, 23644491; PDB:5gjk]
- Neural progenitor-specific SWI/SNF ATP-dependent chromatin remodeling complex, ARID1B-SMARCA2 variant: ACTL6A, SMARCA2, ACTB, SMARCB1, SMARCD3, ARID1B, SMARCC2, PHF10, SMARCC1, SMARCE1, SMARCD1 [ComplexPortal; PMID 18809673, 11790558, 9843504, 28408647, 9845365, 12620226, 28695822, 14755292, 10884406, 11073988, 23644491; PDB:5gjk]
- Neural progenitor-specific SWI/SNF ATP-dependent chromatin remodeling complex, ARID1B-SMARCA4 variant: ACTL6A, SMARCA4, ACTB, SMARCB1, SMARCD3, ARID1B, SMARCC2, PHF10, SMARCC1, SMARCE1, SMARCD1 [ComplexPortal; PMID 18809673, 11790558, 9843504, 28408647, 9845365, 12620226, 28695822, 14755292, 10884406, 11073988, 23644491; PDB:5gjk]
- Muscle cell-specific SWI/SNF ATP-dependent chromatin remodeling complex, ACTL6B-ARID1B-SMARCA4 variant: ACTL6B, SMARCA4, ACTB, SMARCB1, SMARCD3, ARID1B, SMARCC2, DPF3, SMARCC1, SMARCD2, SMARCE1, SMARCD1 [ComplexPortal; PMID 18809673, 11790558, 9843504, 28408647, 9845365, 12620226, 28695822, 14755292, 10884406, 11073988, 23644491; PDB:5gjk]
- Muscle cell-specific SWI/SNF ATP-dependent chromatin remodeling complex, ACTL6A-ARID1B-SMARCA4 variant: ACTL6A, SMARCA4, ACTB, SMARCB1, SMARCD3, ARID1B, SMARCC2, DPF3, SMARCC1, SMARCD2, SMARCE1, SMARCD1 [ComplexPortal; PMID 18809673, 11790558, 9843504, 28408647, 9845365, 12620226, 28695822, 14755292, 10884406, 11073988, 23644491; PDB:5gjk]
- Muscle cell-specific SWI/SNF ATP-dependent chromatin remodeling complex, ACTL6B-ARID1B-SMARCA2 variant: ACTL6B, SMARCA2, ACTB, SMARCB1, SMARCD3, ARID1B, SMARCC2, DPF3, SMARCC1, SMARCD2, SMARCE1, SMARCD1 [ComplexPortal; PMID 18809673, 11790558, 9843504, 28408647, 9845365, 12620226, 28695822, 14755292, 10884406, 11073988, 23644491; PDB:5gjk]
- HT_DM_Cluster3: POTEF, MYH7B, COX7A2L, HSPB6, NDUFS4, ACTN4, HPGDS, CS, UPP2, NDUFB10, GLUD1, CRYAA, CRYAB, HSPB1, MYL1, CKM, TPM3, TPM2, CYC1, MYL3, TPM1, POTEI, POTEJ, MYH3, CKB, CKMT1A x2, ACTN1, MYL4, MYH1, MYH7, COX4I1, MYH6, MYH8, TNNT1, COX7A2, MYL6B, HPGD, CKMT2, TNNI1, TNNI3, COX5A, GPD1, COX7A1, MYH9, MYH10, ACTN2, MYH11, GPD2, TNNT3, TNNT2, TNNI2, GLUD2, CABP4, MYL6, ACTB, ACTG1, ACTG2, TPM4, SLC25A3, MYL7, OGDH, ENPEP, HSPB2, UPP1, MYLK3, ACTBL2, OXLD1, RALGPS1, CCDC158, MYH14, RALGPS2, GPD1L, CALML6, RERG, COX4I2, ACO2, RASL11B, NTPCR, EFCAB11, MYLK2, CABP5, CABP2, MYO5C, CALML5, CABP1, HSPB8, MYH2, MYH13, OGDHL, MYO5B, MYH15, MYO5A, MYH4 [Compleat; PMID 22036573]